# FMNH2:NAD+ oxidoreductase
KEGG reaction R05705

Equation:
Reduced FMN + NAD+ <=> FMN + NADH + H+

Compounds:
* NAD+ (C00003, C21H28N7O14P2)
* NADH (C00004, C21H29N7O14P2)
* FMN (C00061, C17H21N4O9P)
* H+ (C00080, H)
* Reduced FMN (C01847, C17H23N4O9P)

Substrate-product pairs:
* NAD+ / NADH (RC00001)
* FMN / Reduced FMN (RC00126)

Pathways:
* Riboflavin metabolism (map00740)
* Biosynthesis of type II polyketide products (map01057)
* Metabolic pathways (map01100)
* Biosynthesis of secondary metabolites (map01110)
* Biosynthesis of cofactors (map01240)

Modules:
* Dihydrokalafungin biosynthesis, octaketide => dihydrokalafungin (M00779)

Enzymes:
* flavin reductase (NADH) (EC 1.5.1.36)
* FMN reductase [NAD(P)H] (EC 1.5.1.39)
* riboflavin reductase [NAD(P)H] (EC 1.5.1.41)
* FMN reductase (NADH) (EC 1.5.1.42)
* (EC 1.5.1.-)

Orthologs:
* flavin reductase (NADH) (hpaC, K00484)
* NAD(P)H-flavin reductase (fre, ubiB, K05368): E. coli fre
* NAD(P)H:FMN oxidoreductase (btrV, btrU, K13562)
* flavin reductase ActVB (actVB, K14631)
* FMN reductase [NAD(P)H] (nfrA2, K19286)
* nitrilotriacetate monooxygenase reductase component (ntaB, nmoB, K20146)
* flavin reductase (NADH) subunit 1 (nfr1, K22393)
* flavin reductase (NADH) subunit 2 (nfr2, K22394)
* flavin-dependent trigonelline monooxygenase, reductase component (tgnA, K23462)
* 4-hydroxyphenylacetate 3-hydroxylase, reductase component (C1-hpah, K23470)
* sulfoquinovose monooxygenase component (smoA, K28637)

Comment:
* see R05706 (NADPH)

Cross-references:
* RHEA: 21623
